Reaction: L-alanine (MNXM1105732) + ATP (MNXM3) + a tRNAAla (MNXM89576) = diphosphate (MNXM11) + AMP (MNXM728294) + L-Alanyl-tRNA (MNXM741304)
Not balanced or not checked.

The same reaction in each source database:
- KEGG: ATP + L-Alanine + tRNA(Ala) <=> AMP + Diphosphate + L-Alanyl-tRNA

Names: L-alanine:tRNA(Ala) ligase (AMP-forming); alanine--tRNA ligase
EC numbers: 6.1.1.7 (alanine--tRNA ligase)
Source identifiers: KEGG R03038
MetaNetX MNXR147980
